# The Pore-forming NADPH-dependent 1-Acyldihydroxyacetone Phosphate Reductase (Ayr1) Family (TC 1.A.115)

Transporter Classification Database family. Class 1: Channels/Pores; subclass 1.A: α-Type Channels. 5 transport systems.

1.A.115.1.1  The outer mitochondrial membrane pore-forming NADPH-dependent 1-acyldihydroxyacetone phosphate reductase, Ayr1. Unlike most outer membrane porins, Ayr1 consists of α-helicies rather than β-strands (Krüger et al. 2017).
  Example: Ayr1 of Saccharomyces cerevisiae
  Substrates: ion
  Protein: AYR1 (P40471) - NADPH-dependent 1-acyldihydroxyacetone phosphate reductase - Saccharomyces cerevisiae (strain ATCC 204508 / S288c) (Baker's yeast) - 3 TMS - Lipid droplet

1.A.115.1.2  NAD-binding protein of 261 aas and 1 TM
  Example: NAD BP of Euryarchaeota archaeon
  Protein: RZD32576 - RZD32576.1 NAD-binding protein - Euryarchaeota archaeon - 1 TMS

1.A.115.1.3  SDR family of NAD(P)-dependent oxidoreductases of 287 aas and 0 TM
  Example: SDR family protein of Allonocardiopsis opalescens
  Protein: WP_106247303.1 - SDR family NAD(P)-dependent oxidoreductase - Allonocardiopsis opalescens

1.A.115.1.4  Uncharacterized protein of 188 aas and 3 putative TMSs.
  Example: UP of Botrytis elliptica
  Protein: TGO72911.1 - hypothetical protein BELL_0407g00030 - Botrytis elliptica - 3 TMS

1.A.115.1.5  SDR family oxidoreductase of 250 aas and 1 TM
  Example: SDR family protein of Pseudomonas abietaniphila
  Protein: WP_062382148.1 - SDR family oxidoreductase - Pseudomonas abietaniphila - 1 TMS